Reaction: phosphatidylcholine 2-acylhydrolase
KEGG reaction R01315

Equation
Phosphatidylcholine + H2O <=> 1-Acyl-sn-glycero-3-phosphocholine + Fatty acid

Compounds
H2O (C00001, H2O)
Phosphatidylcholine (C00157, C10H18NO8PR2)
Fatty acid (C00162, CHO2R)
1-Acyl-sn-glycero-3-phosphocholine (C04230, C9H20NO7PR)

Substrate-product pairs
Phosphatidylcholine / 1-Acyl-sn-glycero-3-phosphocholine (RC00037)
Phosphatidylcholine / Fatty acid (RC00094)

Pathways
Glycerophospholipid metabolism (map00564)

Enzymes
phospholipase A2 (EC 3.1.1.4)

Orthologs
secretory phospholipase A2 (PLA2G, SPLA2, K01047): human PLA2G10BP, PLA2G2D, PLA2G2E, PLA2G2C, PLA2G3, PLA2G1B, PLA2G2A, PLA2G5, PLA2G2F, PLA2G12A, PLA2G10, PLA2G12B; Arabidopsis PLA2-ALPHA
phospholipase A1/A2 (pldA, K01058): E. coli pldA
phospholipase B1, membrane-associated (PLB1, PLB, K14621): human PLB1
TAG lipase / steryl ester hydrolase / phospholipase A2 / LPA acyltransferase (TGL4, K14674): budding yeast TGL4, TGL5; Arabidopsis SDP1-LIKE, SDP1
cytosolic phospholipase A2 (PLA2G4, CPLA2, K16342): human PLA2G4B, PLA2G4E, PLA2G4F, PLA2G4D, PLA2G4A, PLA2G4C, JMJD7-PLA2G4B
calcium-independent phospholipase A2 (PLA2G6, IPLA2, K16343): human PLA2G6
HRAS-like suppressor 3 (PLA2G16, K16817): human PLAAT3, PLAAT2
